Chlorpyrifos
Bradysia odoriphaga, Comparative Toxicogenomics Database, MeSH D004390

Chlorpyrifos results in increased expression of mRNA:
- GSTD2 (PMID 31411878)

Interactions in context:
- GSTD2 mRNA results in decreased susceptibility to Chlorpyrifos (PMID 31411878)
- GSTD2 protein inhibits the reaction [Chlorpyrifos results in increased abundance of Reactive Oxygen Species] (PMID 31411878)

Effects on cell and tissue processes:
- Chlorpyrifos results in increased positive regulation of glutathione peroxidase activity, in Tissues (PMID 31411878)
- GSTD2 mRNA promotes the reaction [Chlorpyrifos results in increased positive regulation of glutathione peroxidase activity], in Tissues (PMID 31411878)
- Chlorpyrifos results in increased positive regulation of reactive oxygen species biosynthetic process, in Tissues (PMID 31411878)
